Rhag: innate immunity interactions
Curated in InnateDB. Organism: Mus musculus.

- Tal1 interacts with Rhag (physical association; Rhag dna). chromatin immunoprecipitation assay, hematopoietic progenitor cell, hematopoietic cell line, PMID 19346495